3-hydroxy-farnesyl diphosphate (cpd15821) in ModelSEED biochemistry

formula C15H27O8P2, charge -3, mass 397.0

BiGG 3hfrdp

Formed in:
- Isopentenyldiphosphate + 3-hydroxy-geranyl diphsophate <=> PPi + 3-hydroxy-farnesyl diphosphate (rxn10538)
Consumed in:
- Isopentenyldiphosphate + 3-hydroxy-farnesyl diphosphate <=> PPi + 3-hydroxy-geranylgeranyl diphosphate (rxn10523)